Curated chemical-gene interactions, Comparative Toxicogenomics Database
Organism: Potamopyrgus antipodarum

Effects on cell and tissue processes:
- the compound results in increased cellular response to DNA damage stimulus, in Embryonic Structures (PMID 22717255)

Compound: Methyl Methanesulfonate (MeSH D008741)
